YES1 (Homo sapiens): relations recorded in PhosphoSitePlus

YES1 changes the state of YAP1 [PMID 14765127, 18280240, 18701449, 20190765, 20562096, 21983960 and 15 more].
YES1 controls phosphorylation of ALOX5 [PMID 24860872]; ANXA2 [PMID 15302870, 16497976, 17016520, 17287340, 17389395, 17646646 and 63 more]; CDC37 [PMID 15592455, 20562096, 22727666, 25814448]; CDK4 [PMID 18479465]; CDKN1B [PMID 16195327, 17254966, 17254967, 17908796, 18454177, 18710949 and 9 more]; DPYSL2 [PMID 19276087, 29396402]; ERBB2 [PMID 15695410, 16785428, 17016520, 17030621, 17237269, 18180459 and 24 more]; ETS1 [PMID 19276368, 19690332, 22424773, 25117710, 36305724]; GLO1 [PMID 34838714]; NPHS1 [PMID 16968782, 19882202, 21695412, 22718751, 25404734, 27033705 and 1 more]; PTK2 [PMID 7597091, 10753828, 10821872, 10958798, 11027591, 11035755 and 115 more]; SOCS1 [PMID 31101761]; WBP2 [PMID 20736484, 21642474]; WWTR1 [PMID 35041461]; YAP1 [PMID 18280240, 18701449, 20190765, 20562096, 21983960, 23852372 and 14 more].
YES1 has its phosphorylation controlled by AXL [PMID 15489898, 15917250, 15951569, 16094384, 16946300, 17016520 and 69 more]; CSK [PMID 1696179, 2415973, 7477410, 7690925, 7730365, 9425276 and 29 more]; EPHA2 [PMID 15489898, 15917250, 15951569, 16094384, 16946300, 17016520 and 69 more].